Reaction: SacP-EIIBC (MNXM7758) + YpqE-EIIA-phosphate (MNXM7885) = SacP-EIIBC-phosphate (MNXM7759) + YpqE-EIIA (MNXM7884)
Not balanced or not checked.
Compounds:
- SacP-EIIBC (MNXM7758; seedM:cpd16158)
- YpqE-EIIA-phosphate (MNXM7885; seedM:cpd16210)
- SacP-EIIBC-phosphate (MNXM7759; seedM:cpd16159)
- YpqE-EIIA (MNXM7884; seedM:cpd16209)

The same reaction in each source database:
- ModelSEED: SacP-EIIBC + YpqE-EIIA-phosphate = SacP-EIIBC-phosphate + YpqE-EIIA

Names: rbs_596

Source identifiers: ModelSEED rxn11194
MetaNetX MNXR136547
